Pathway figure: SARS-CoV-2 drives JAK1/2-dependent local complement hyperactivation
Paper: SARS-CoV-2 drives JAK1/2-dependent local complement hyperactivation. Bingyu Yan, et al. Sci Immunol. 2021 Apr 7;6(58):eabg0833. PMC8139422, F7
Text mining of the figure suggests these Homo sapiens genes: ACE2, RELA, STAT1, CFB, C3, C1R, C1S, CD46
Text mining of the figure suggests these Mus musculus genes: Ace2, Rela, Stat1, Cfb, C3, Cd46

Caption: Schematic model of SARS-CoV-2-induction of complement in respiratory epithelial cells. SARS-CoV-2 infects respiratory epithelial cells and induces an interferon response. IFNs signal via the IFN receptor to activate STAT1 via JAK1/2. STAT1 co-operates with RELA to induce transcription of IL6 and complement genes including C3, CFB, C1R and C1S. CFB acts as an alternative pathway C3 convertase to cleave C3 intracellularly to C3a and C3b. C3a engages C3aR and C3b engages CD46 on leukocyte subsets in the lungs to drive inflammation. These events can be pharmacologically targeted with antivirals (e.g., remdesivir), JAK-STAT inhibitors (e.g., ruxolitinib) and/or cell permeable complement inhibitors, including CFBi.
